Angiotensin Maturation 8 (Mouse)
Organism: Mus musculus
Type: Gene Ontology causal activity model
Describes the production of angiogenin (1-7) from angiotensin II in the kidney.
wasDerivedFrom: gomodel:R-HSA-2022377 [IRI]
Gene products: Ace, Agt, Prcp, Ren1

Activities:
1. gene expression
   output: Agt

2. aspartic-type endopeptidase activity, enabled by Ren1 [direct assay: PMID 27649628, PMID 6337154]
   water + Agt => Agt
   occurs in: extracellular region (part of metanephros) [PMID 10318840]
   part of: angiotensin maturation [PMID 27649628]

3. metallocarboxypeptidase activity, enabled by Ace [direct assay: PMID 27649628]
   water + Agt => Ile(5)-angiotensin II dizwitterion
   occurs in: extracellular region (part of metanephros) [PMID 27649628]
   part of: angiotensin maturation [PMID 27649628]

4. metallocarboxypeptidase activity, enabled by Prcp [mutant phenotype: PMID 27649628]
   Ile(5)-angiotensin II dizwitterion + water => Ile(5)-angiotensin II (1-7) dizwitterion
   occurs in: extracellular region (part of metanephros) [PMID 27649628]
   part of: angiotensin maturation [PMID 27649628]